Prediction and analysis of microRNAs involved in COVID-19 inflammatory processes associated with the NF-kB and JAK/STAT signaling pathways
Prediction and analysis of microRNAs involved in COVID-19 inflammatory processes associated with the NF-kB and JAK/STAT signaling pathways. Zeinab Amini-Farsani, et al. Int Immunopharmacol. 2021 Nov;100:108071-108071. PMC8378592, F3

Potential targets of miR-223, miR-98, miR-9, and miR-214 in NFκB pathway. Nuclear factor-kappa B (NF-kappa B) regulates genes played important roles in immunity, inflammation and cell survival. There are several pathways resulting in NF-kappa B-activation. The canonical pathway is induced by TNF-α, IL-1 or byproducts of bacterial and viral infections. This pathway depends on IKK- mediated IkappaB-alpha phosphorylation on Ser32 and 36, leading to its degradation, which allows the p50/p65 NF-kappa B dimer to enter the nucleus and activate gene transcription. The targets of the miR-223, miR-98, miR-9, and miR-214 in these pathway are shown using red arrows (KEGG PATHWAY database). (For interpretation of the references to colour in this figure legend, the reader is referred to the web version of this article.)

Candidate Homo sapiens genes, from OCR of the figure and alias matching: IL16, LEP, LTA, LTB, BCR, SYK, EDAR, CD14, TLR4, CD40, BLNK, LAT, TRAF6, TRIM25, TIRAP, TRAF3, TRAF2, BTK, ATM, XIAP, MT-CO2, VCAM1, NGF
